Organism: Syntrophotalea carbinolica (strain DSM 2380 / NBRC 103641 / GraBd1) (Pelobacter carbinolicus)

Sub-pathway: pimeloyl-CoA from pimelate
Step 1 of 1: 6-carboxyhexanoate--CoA ligase, gene bioW (Pcar_1666), UniProt Q3A3Z7, EC 6.2.1.14
  heptanedioate + ATP + CoA = 6-carboxyhexanoyl-CoA + AMP + diphosphate [RHEA:14781]
  Cofactors: Mg(2+)
  Function: Catalyzes the transformation of pimelate into pimeloyl-CoA with concomitant hydrolysis of ATP to AMP.
  Evidence for the pathway: by sequence model

Pathway: pimeloyl-CoA biosynthesis (metabolic intermediate metabolism) in Syntrophotalea carbinolica (strain DSM 2380 / NBRC 103641 / GraBd1) (Pelobacter carbinolicus).
